MNXR103841: Enoyl Coenzyme A Hydratase

Reaction: (2E,15Z)-tetracosadienoyl-CoA + H2O = 3(S)-hydroxy-cis-15-tetracosaenoyl-CoA
Mass and charge balanced.
Compounds:
- (2E,15Z)-tetracosadienoyl-CoA (MNXM145973; chebi:76393), C45H74N7O17P3S, charge -4, SMILES CCCCCCCC/C=C\CCCCCCCCCCC/C=C/C(=O)SCCNC(=O)CCNC(=O)[C@H](O)C(C)(C)COP(=O)([O-])OP(=O)([O-])OC[C@H]1O[C@@H](N2C=NC3=C2N=CN=C3N)[C@H](O)[C@@H]1OP(=O)([O-])[O-]
- H2O (WATER; mnx:WATER), H2O, charge 0, SMILES [H]O[H]
- 3(S)-hydroxy-cis-15-tetracosaenoyl-CoA (MNXM163174; biggM:CE5157), C45H76N7O18P3S, charge -4, SMILES CCCCCCCCC=CCCCCCCCCCCCC(O)CC(=O)SCCNC(=O)CCNC(=O)C(O)C(C)(C)COP(=O)([O-])OP(=O)([O-])OCC1O[C@H](N2C=NC3=C2N=CN=C3N)C(O)C1OP(=O)([O-])[O-]

The same reaction in each source database:
- BiGG HMR_3331 (Enoyl Coenzyme A Hydratase): 3(S)-hydroxy-cis-15-tetracosaenoyl-CoA = H2O H2O + Trans,cis-2,15-tetracosadienoyl-CoA
- BiGG RE3235C (RE3235): H2O H2O + Trans,cis-2,15-tetracosadienoyl-CoA = 3(S)-hydroxy-cis-15-tetracosaenoyl-CoA
- BiGG RE3235R (RE3235): H2O H2O + Trans,cis-2,15-tetracosadienoyl-CoA = 3(S)-hydroxy-cis-15-tetracosaenoyl-CoA
- VMH HMR_3331: Water + trans,cis-2,15-tetracosadienoyl-CoA => 3(S)-hydroxy-cis-15-tetracosaenoyl-CoA
- VMH RE3235C: 3(S)-hydroxy-cis-15-tetracosaenoyl-CoA => Water + trans,cis-2,15-tetracosadienoyl-CoA
- VMH RE3235R: 3(S)-hydroxy-cis-15-tetracosaenoyl-CoA => Water + trans,cis-2,15-tetracosadienoyl-CoA
